oxalate CoA-transferase
EC 2.8.3.2
Class: Transferases > Transferring sulfur-containing groups > CoA-transferases
Systematic name: succinyl-CoA:oxalate CoA-transferase
Also called: succinyl---beta-ketoacyl-CoA transferase; oxalate coenzyme A-transferase

Reaction
succinyl-CoA + oxalate = succinate + oxalyl-CoA

Reactions in KEGG
Succinyl-CoA + Oxalate <=> Succinate + Oxalyl-CoA (R01559)

Substrates
succinyl-CoA; oxalate

Products
succinate; oxalyl-CoA

Pathways
Glyoxylate and dicarboxylate metabolism (map00630)
Metabolic pathways (map01100)

History
EC 2.8.3.2 created 1961

References
Quayle JR et al. Carbon assimilation by Pseudomonas oxalaticus (OXI). 4. Metabolism of oxalate in cell-free extracts of the organism grown on oxalate. Biochem J 78:225-36 (1961) PMID:16748872
